MetaCyc pathway: fatty acid α-oxidation II

6 reactions in ModelSEED biochemistry, ordered through shared intermediates.

1. rxn41627 | 3-methyl-branched fatty acyl-CoA ligase | ATP + CoA + 3-Methyl-Saturated-Fatty-Acids <=> PPi + AMP + 3-Methyl-Saturated-Fatty-Acyl-CoA
2. rxn46333 | 3-methyl-branched fatty acyl-CoA 2-hydroxylase | O2 + 2-Oxoglutarate + 3-Methyl-Saturated-Fatty-Acyl-CoA <=> CO2 + Succinate
3. rxn48025 | 2-hydroxy-3-methyl-branched fatty acyl-CoA lyase | 2-OH-3-Methyl-Saturated-Fatty-Acyl-CoA <=> Formyl-CoA + 2-Me-Branched-234-Sat-FALD
4. rxn00372 | Formyl-CoA hydrolase | H2O + Formyl-CoA => CoA + Formate + H+ | EC 3.1.2.10
5. rxn41264 | unnamed reaction | ATP + CoA + 2-Me-Branched-234-Sat-FA <=> PPi + AMP + Multi-methyl-branched acyl-CoA
6. rxn41658 | fatty aldehyde dehydrogenase | H2O + NAD + 2-Me-Branched-234-Sat-FALD <=> NADH + 2 H+ + 2-Me-Branched-234-Sat-FA

Classes: Fatty Acid Degradation; Fatty Acid and Lipid Degradation; Degradation/Utilization/Assimilation